GGCT (gamma-glutamylcyclotransferase)
Signalling relations curated in SPIKE. Organism: Homo sapiens.

- Upstream: MYC activates (+) GGCT by transcription regulation. MYC putative target genes [Zeller 2006, PMID 17093053]